# KCNV1-KCNB1 complex

Organism: Homo sapiens
Source: CORUM
Cell line: Transfected COS1 cells
Purification: coimmunoprecipitation
Reference: PMID 8670833

At lower levels, Kv8.1 associates with Kv2.1 and Kv2.2 to form hybrid Kv8.1/Kv2 channels, which have new biophysical properties and more particularly modified properties of the inactivation process as compared with homopolymers of Kv2.1 or Kv2.2 channels. The same effects have been seen by coexpressing the Kv8.1 subunit and the Kv2.2 subunit in COSm6 cells. In these cells, Kv8.1 expressed alone remains in intracellular compartments, but it can reach the plasma membrane when it associates with Kv2.2, and it then also forms new types of Kv8.1/Kv2. 2 channels. Present results indicate that Kv8.1 when expressed at low concentrations acts as a modifier of Kv2.1 and Kv2.2 activity, while when expressed at high concentrations in oocytes it completely abolishes Kv2.1, Kv2.2, or Kv3.4 K+ channel activity (PMID: 9079713).

Subunits (2):
- KCNV1 (potassium voltage-gated channel modifier subfamily V member 1): Potassium voltage-gated channel subfamily V member 1
- KCNB1 (potassium voltage-gated channel subfamily B member 1): Potassium voltage-gated channel subfamily B member 1

Functions: voltage-gated potassium channel complex; potassium ion transmembrane transport
